References for The Pore-forming Amphipathic Helical Peptide HP(2-20) (HP2-20) Family (TC 1.C.82)

Mereuta, L., T. Luchian, Y. Park, and K.S. Hahm. (2008). Single-molecule investigation of the interactions between reconstituted planar lipid membranes and an analogue of the HP(2-20) antimicrobial peptide. Biochem. Biophys. Res. Commun. 373: 467-472.
Park, S.C., M.H. Kim, M.A. Hossain, S.Y. Shin, Y. Kim, L. Stella, J.D. Wade, Y. Park, and K.S. Hahm. (2008). Amphipathic α-helical peptide, HP (2-20), and its analogues derived from Helicobacter pylori: pore formation mechanism in various lipid compositions. Biochim. Biophys. Acta. 1778(1): 229-241.
Yang, Y., H. Distaffen, S. Jalali, A.J. Nieuwkoop, B.L. Nilsson, and C.L. Dias. (2022). Atomic Insights into Amyloid-Induced Membrane Damage. ACS Chem Neurosci 13: 2766-2777.